energy-converting hydrogenase A subunit R
KEGG ortholog K14109
Symbol: ehaR

## Functional classification
- KEGG Orthology (KO) > Not Included in Pathway or Brite > Unclassified: metabolism > Energy metabolism

## Cross-references
- COG: COG4030

## References
- Thauer RK et al. Methanogenic archaea: ecologically relevant differences in energy conservation. Nat Rev Microbiol 6:579-91 (2008) doi:10.1038/nrmicro1931
- Tersteegen A and Hedderich R. Methanobacterium thermoautotrophicum encodes two multisubunit membrane-bound [NiFe] hydrogenases. Transcription of the operons and sequence analysis of the deduced proteins. Eur J Biochem 264:930-43 (1999) doi:10.1046/j.1432-1327.1999.00692.x
- Anderson I et al. Genomic characterization of methanomicrobiales reveals three classes of methanogens. PLoS One 4:e5797 (2009) doi:10.1371/journal.pone.0005797
